Proctor2017- Role of microRNAs in osteoarthritis (Positive Feedforward Incoherent By MicroRNA)_1 (BioModels BIOMD0000000860)

Organism: Homo sapiens
Publication: PMID 29095952
Annotated as: NCIT:C25966

Proctor2017- Role of microRNAs in osteoarthritis (Positive Feedforward Incoherent By MicroRNA)
This model is described in the article:
Computer simulation models as a tool to investigate the role of microRNAs in osteoarthritis.
Proctor CJ, Smith GR.
PLoS ONE 2017; 12(11): e0187568
Abstract:
The aim of this study was to show how computational models can be used to increase our understanding of the role of microRNAs in osteoarthritis (OA) using miR-140 as an example. Bioinformatics analysis and experimental results from the literature were used to create and calibrate models of gene regulatory networks in OA involving miR-140 along with key regulators such as NF-?B, SMAD3, and RUNX2. The individual models were created with the modelling standard, Systems Biology Markup Language, and integrated to examine the overall effect of miR-140 on cartilage homeostasis. Down-regulation of miR-140 may have either detrimental or protective effects for cartilage, indicating that the role of miR-140 is complex. Studies of individual networks in isolation may therefore lead to different conclusions. This indicated the need to combine the five chosen individual networks involving miR-140 into an integrated model. This model suggests that the overall effect of miR-140 is to change the response to an IL-1 stimulus from a prolonged increase in matrix degrading enzymes to a pulse-like response so that cartilage degradation is temporary. Our current model can easily be modified and extended as more experimental data become available about the role of miR-140 in OA. In addition, networks of other microRNAs that are important in OA could be incorporated. A fully integrated model could not only aid our understanding of the mechanisms of microRNAs in ageing cartilage but could also provide a useful tool to investigate the effect of potential interventions to prevent cartilage loss.

Compartments: cell (size 1)

Species
- miR: initial 0; NCIT:C25966
- TF1: initial 0; NCIT:C17207
- TF1target_mRNA: initial 0
- Sink: initial 0; fixed

Reactions
1. miR_synthesis: TF1 => TF1 + miR
   rate = cell * Function_for_miR_synthesis(TF1, cell, ksynMiR)
2. miR_degradation: miR => Sink
   rate = cell * Function_for_miR_degradation(cell, kdegMiR, miR)
3. TF1target_transcription: TF1 => TF1 + TF1target_mRNA
   rate = cell * Function_for_TF1target_transcription(TF1, cell, ksynTF1targetmRNA)
4. TF1target_mRNA_degradation: TF1target_mRNA => Sink
   rate = cell * Function_for_TF1target_mRNA_degradation(TF1target_mRNA, cell, kdegTF1targetmRNA)
5. TF1target_mRNA_degradation_via_MiR: TF1target_mRNA + miR => Sink + miR
   rate = cell * Function_for_TF1target_mRNA_degradation_via_MiR(TF1target_mRNA, cell, kdegTF1targetmRNAbyMiR, miR)

Functions
- Function_for_miR_synthesis(TF1, cell, ksynMiR) = ksynMiR * TF1 * cell / cell
- Function_for_miR_degradation(cell, kdegMiR, miR) = kdegMiR * miR * cell / cell
- Function_for_TF1target_transcription(TF1, cell, ksynTF1targetmRNA) = ksynTF1targetmRNA * TF1 * cell / cell
- Function_for_TF1target_mRNA_degradation(TF1target_mRNA, cell, kdegTF1targetmRNA) = kdegTF1targetmRNA * TF1target_mRNA * cell / cell
- Function_for_TF1target_mRNA_degradation_via_MiR(TF1target_mRNA, cell, kdegTF1targetmRNAbyMiR, miR) = kdegTF1targetmRNAbyMiR * TF1target_mRNA * cell * miR * cell / cell

Parameters
kdegMiR = 0.0004 1/s; kdegTF1targetmRNA = 0.001 1/s; kdegTF1targetmRNAbyMiR = 5e-05 1/ (mol *s); ksynTF1targetmRNA = 0.004 1/s; ksynMiR = 0.0002 1/s

Events
- ActivateSignal: when time > 3600, set TF1 = 500 / cell